Curated chemical-gene interactions, Comparative Toxicogenomics Database
Organism: Homo sapiens

The compound results in decreased expression of mRNA:
- NR0B2 (PMID 15342952)

The compound results in decreased expression of protein modified form:
- POMC (PMID 7640145)

Interactions in context:
- the compound results in decreased expression of and results in decreased secretion of CALCA protein (PMID 15689192)

Effects on cell and tissue processes:
- the compound results in increased regulation of blood pressure, in Cardiovascular System (PMID 12185552)
- the compound results in increased regulation of blood pressure, in Aorta (PMID 16815320)
- N-Methyl-3,4-methylenedioxyamphetamine affects the reaction [the compound results in increased vasoconstriction], in Thoracic Arteries (PMID 30448555)
- the compound results in increased vasoconstriction, in Meningeal Arteries (PMID 9862247)
- the compound results in increased vasoconstriction, in Thoracic Arteries (PMID 30448555)

Compound: Sumatriptan (MeSH D018170)
